# GTP:AMP phosphotransferase AK3, mitochondrial (GTP:AMP phosphotransferase, mitochondrial, AK3, UniProt Q9UIJ7)

Organism: Homo sapiens
EC: 2.7.4.10

## Reactions catalysed
Uridine 5'-diphosphate + Adenosine diphosphate => Uridine triphosphate + 3'-AMP